Organism: Bos taurus
Type: enzyme
General function: Involved in acyl-CoA dehydrogenase activity

Associated metabolites
FAD

Protein: Putative acyl-CoA dehydrogenase (gene ACAD11, UniProt Q1JPD5, BMDBP00903)